EC 3.1.1.116: sn-1-specific diacylglycerol lipase (BRENDA)
MetaCyc pathways: 2-arachidonoylglycerol biosynthesis; triacylglycerol degradation

Ishiguro, H.; Higuchi, S.; Arinami, T.; Onaivi, E.S. Association between alcoholism and the gene encoding the endocannabinoid synthesizing enzyme diacylglycerol lipase alpha in the Japanese population (2018), Alcohol, 68, 59-62 .
Organisms: Homo sapiens, Mus musculus, Mus musculus C57BL/6JJmsSLC
Protein: DAGLA (Q9Y4D2) [Homo sapiens]; Dagla (Q6WQJ1) [Mus musculus, Mus musculus C57BL/6JJmsSLC]
Natural substrates and products: 1-acyl-2-arachidonoyl-sn-glycerol + H2O -> 2-arachidonoylglycerol + fatty acid [Homo sapiens, Mus musculus, Mus musculus C57BL/6JJmsSLC]
Function: malfunction (possible association between alcoholism and single nucleotide polymorphisms (SNPs) of the human DAGLA gene in Japanese population) [Homo sapiens]; physiological function (the endocannabinoid system is involved in neuropsychiatric diseases, in addiction and other mental disorders including depression, posttraumatic stress disorder and schizophrenia. The endocannabinoid system regulates as a filter of input signal to dopaminergic neuron with dramatic changes in the reward-relevant brain, such as in the midbrain and in the stratum during alcohol intake, alcohol deprivation, and relapse. 2-Arachidonoyl glycerol (2-AG) is one of the two main endocannabinoids, and their regulation can play roles in the disorders under the environmental influence. Involvement of diacylglycerol lipase alpha (DAGLA), that is a 2-AG biosynthesizing enzyme in the pathogenesis of alcoholism, and possible association between alcoholism and single nucleotide polymorphisms (SNPs) of the human DAGLA gene in Japanese population. The involvement of DAGLA in alcoholism is possible by its genetic dysfunction and also by influence of stress. Analysis of interaction of DAGLA gene and stress, overview) [Homo sapiens]; physiological function (the endocannabinoid system is involved in neuropsychiatric diseases, in addiction and other mental disorders including depression, posttraumatic stress disorder and schizophrenia. The endocannabinoid system regulates as a filter of input signal to dopaminergic neuron with dramatic changes in the reward-relevant brain, such as in the midbrain and in the stratum during alcohol intake, alcohol deprivation, and relapse. Analysis of interaction of DAGLA gene and stress, overview. Considerable correlation is observed between alcohol preference and the Dagla expression. More preference to alcohol seems to induce more reduction of the Dagla expression in the brain of mice, while the mice intraperitoneally injected with 4% alcohol for 7 days show no difference from the mice injected with saline indicating that the difference of Dagla gene is not due to the amount of ethanol consumption in mice) [Mus musculus]
Source tissue: brain [Homo sapiens, Mus musculus]
Variants: genotyping, three SNPs in the DAGLA gene, rs879486(C_8906779_10), rs9735635(C_25958391_10) and rs3741252/Pro899Leu(C_25959741_10), are used for screening as tag SNPs across the gene. One of those SNPs, rs879486, is excluded from the final analysis in all the subjects, since rs879486 does not show association with alcoholism in the Japanese subjects. But associations are observed for the other two polymorphisms, rs9735635 and rs3741252/Pro899Leu, in the screening. Significant differences are found between those two polymorphisms and alcoholism in the Japanese population studied [Homo sapiens]
Cloning: gene DAGLA [Mus musculus]; gene DAGLA, located on the human chromosome 11q12.2 [Homo sapiens]
Names used: DAGLA [Homo sapiens, Mus musculus]; diacylglycerol lipase alpha [Homo sapiens, Mus musculus]; endocannabinoid synthesizing enzyme [Homo sapiens, Mus musculus]

Aaltonen, N.; Riera Ribas, C.; Lehtonen, M.; Savinainen, J.R.; Laitinen, J.T. Brain regional cannabinoid CB1 receptor signalling and alternative enzymatic pathways for 2-arachidonoylglycerol generation in brain sections of diacylglycerol lipase deficient mice (2014), Eur. J. Pharm. Sci., 51, 87-95 .
Organisms: Mus musculus
Protein: Dagla (Q6WQJ1), Daglb (Q91WC9)
Natural substrates and products: 1-acyl-2-arachidonoyl-sn-glycerol + H2O -> 2-arachidonoylglycerol + fatty acid; 1-acyl-2-arachidonoyl-sn-glycerol + H2O <=> 2-arachidonoylglycerol + fatty acid
Metals and ions: Ca2+ (activates)
Activators (+): glutathione
Inhibitors (-): RHC 80267 (i.e. O,O'-[1,6-hexanediylbis(iminocarbonyl)]dioxime cyclohexanone or U 57908; i.e. O,O'-[1,6-hexanediylbis(iminocarbonyl)]dioxime cyclohexanone or U 57908); tetrahydrolipstatin (THL; THL)
Function: malfunction (pharmacological elimination of 2-arachidonoylglycerol (2-AG) hydrolytic activity in rat brain sections leads to an accumulation of endogenous 2-AG and subsequent CB1 receptor activation. The brain regional CB1 receptor-Gi/o-activity largely remains unaltered in DAGLalpha-knockout and DAGLbeta-knockout mice when compared to wild-type littermates. Following comprehensive pharmacological blockade of 2-AG hydrolysis, brain sections generate sufficient amounts of 2-AG to activate CB1 receptors throughout the regions endowed with these receptors. As demonstrated by LC/MS/MS, this pool of 2-AG is generated via tetrahydrolipstatin-sensitive enzymatic pathways distinct from DAGLalpha or DAGLbeta. The DAGL activity generates 2-AG in sufficient amounts to activate CB1 receptors. The 2-AG accumulation is susceptible to two recognized inhibitors of the DAGLs, tetrahydrolipstatin (THL) and compound RHC80267 and CB1 receptor activity is modestly amplified by two DAGL activators, calcium and glutathione); metabolism (the primary pathway for 2-arachidonoylglycerol (2-AG) generation is believed to be conversion from the diacylglycerols (DAGs) by two sn-1-specific lipases, DAGLalpha and DAGLbeta); physiological function (endocannabinoids are the endogenous ligands of the G protein-coupled cannabinoid receptors. The principal brain endocannabinoid, 2-arachidonoylglycerol (2-AG), is enzymatically produced from the diacylglycerols (DAGs) by two sn-1-specific lipases, DAGLalpha and DAGLbeta, in postsynaptic neurons and then activates presynaptic CB1 receptors in a retrograde manner. DAGLalpha is the major enzyme needed for retrograde synaptic 2-AG signalling. In addition to the sn-1-specific DAGLs, additional 2-AG generating enzymatic pathways are active in brain sections)
Source tissue: brain; neuron (postsynaptic neurons)
Variants: brain regional CB1 receptor-Gi/o-activity largely remains unaltered in DAGLalpha-knockout and DAGLb-knockout mice when compared to wild-type littermates. Following comprehensive pharmacological blockade of 2-AG hydrolysis, brain sections generate sufficient amounts of 2-AG to activate CB1 receptors throughout the regions endowed with these receptors. As demonstrated by LC/MS/MS, this pool of 2-AG is generated via tetrahydrolipstatin-sensitive enzymatic pathways distinct from DAGLalpha or DAGLbeta. Blockade of endocannabinoid hydrolysis by the irreversibly acting inhibitor MAFP evokes CP55,940-mimicking [35S]GTPgammaS binding responses throughout the CB1 receptor enriched brain regions of DAGLalpha-KO, DAGLbeta-KO, and WT mice brain sections. No statistically significant difference is observed in CP55,940-evoked regional CB1 receptor activity between DAGLb-KO and wild-type mice whereas in certain hippocampal regions of DAGLalpha-KO mice (hippocampus-overall, hippocampus-CA3 and hippocampus-dentate gyrus), sub-maximal concentrations of CP55,940 evoke a statistically significant increase in CB1 receptor activity. The observed labelling patterns evoked by both MAFP and CP55,940 are abolished with the CB1 receptor-selective antagonist AM251, confirming that responses are being mediated via the CB1 receptors. Comparison of 2-AG and anandamide (AEA, the other principal endocannabinoid) levels between unprocessed cryosections of DAGLalpha-KO, DAGLbeta-KO and wild-type mice brains; brain regional CB1 receptor-Gi/o-activity largely remains unaltered in DAGLalpha-knockout and DAGLbeta-knockout mice when compared to wild-type littermates. Following comprehensive pharmacological blockade of 2-AG hydrolysis, brain sections generate sufficient amounts of 2-AG to activate CB1 receptors throughout the regions endowed with these receptors. As demonstrated by LC/MS/MS, this pool of 2-AG is generated via tetrahydrolipstatin-sensitive enzymatic pathways distinct from DAGLalpha or DAGLbeta. Blockade of endocannabinoid hydrolysis by the irreversibly acting inhibitor MAFP evokes CP55,940-mimicking [35S]GTPgammaS binding responses throughout the CB1 receptor enriched brain regions of DAGLalpha-KO, DAGLbeta-KO and WT mice brain sections. No statistically significant difference is observed in CP55,940-evoked regional CB1 receptor activity between DAGLb-KO and wild-type mice whereas in certain hippocampal regions of DAGLalpha-KO mice (hippocampus-overall, hippocampus-CA3, and hippocampus-dentate gyrus), sub-maximal concentrations of CP55,940 evoke a statistically significant increase in CB1 receptor activity. The observed labelling patterns evoked by both MAFP and CP55,940 are abolished with the CB1 receptor-selective antagonist AM251, confirming that responses are being mediated via the CB1 receptors. Comparison of 2-AG and anandamide (AEA, the other principal endocannabinoid) levels between unprocessed cryosections of DAGLalpha-KO, DAGLbeta-KO and wild-type mice brains
pH optimum: 7.4 (assay at)
Temperature optimum: 20 °C (assay at)
Names used: DAGLalpha; DAGLbeta; diacylglycerol lipase; sn-1-specific lipase

Okubo, Y.; Kasamatsu, A.; Yamatoji, M.; Fushimi, K.; Ishigami, T.; Shimizu, T.; Kasama, H.; Shiiba, M.; Tanzawa, H.; Uzawa, K. Diacylglycerol lipase alpha promotes tumorigenesis in oral cancer by cell-cycle progression (2018), Exp. Cell Res., 367, 112-118 .
Organisms: Homo sapiens
Protein: DAGLA (Q9Y4D2)
Natural substrates and products: 1-acyl-2-arachidonoyl-sn-glycerol + H2O <=> 2-arachidonoylglycerol + fatty acid
Inhibitors (-): orlistat
Function: malfunction (knockdown models in OSCC-derived cell lines for DAGLA (siDAGLA) and treatment with a lipase inhibitor (orlistat) show several depressed cellular functions, including cellular proliferation and migratory activities through cell-cycle arrest at G1 phase); physiological function (diacylglycerol lipase alpha (DAGLA), which catalyzes the hydrolysis of diacylglycerol to 2-arachidonoylglycerol and free fatty acid, is required for axonal growth during the brain development and for retrograde synaptic signaling at mature synapses. Diacylglycerol lipase alpha promotes tumorigenesis in oral cancer by cell-cycle progression. DAGLA-positive oral squamous cell carcinomas (OSCCs) samples are correlated highly with the primary tumoral size. DAGLA may be a key determinant in tumoral progression and might be a therapeutic target for OSCCs)
Source tissue: brain; Ca9-22 cell (an OSCC cell line); HO-1-N-1 cell (an OSCC cell line); Ho-1-u-1 cell (an OSCC cell line); HSC-2 cell (an OSCC cell line); HSC-3 cell (an OSCC cell line); HSC-4 cell (an OSCC cell line); KOSC-2 cell (an OSCC cell line); real-time quantitative reverse transcription PCR, immunoblotting, and immunohistochemic enzyme analysis, upregulation of DAGLA in OSCC cells; oral squamous cell carcinoma cell (primary OSCC cells); Sa-3 cell (an OSCC cell line); SAS cell (an OSCC cell line); spinal cord
Variants: generation and cell-cycle analysis of enzyme deficient siDAGLA cells. Overexpression of DAGLA controls cellular proliferation in OSCC cells and clinical samples through cell-cycle progression. DAGLA-positive OSCC is correlated highly with the primary tumoral size. OSCC cells (KOSC-2 and Ho-1-N-1) are injected subcutaneously into the backs of female nude mice. The tumoral volume of the orlistat-treated group is clearly smaller than that of the control group. DAGLA inhibitor orlistat does not affect the body weight of the mice compared with the control group
Application: medicine (diacylglycerol lipase alpha (DAGLA) may be a key determinant in tumoral progression and might be a therapeutic target in oral squamous cell carcinomas (OSCCs))
Names used: DAGLA; diacylglycerol lipase alpha

Bisogno, T.; Howell, F.; Williams, G.; Minassi, A.; Cascio, M.; Ligresti, A.; Matias, I.; Schiano-Moriello, A.; Paul, P.; Williams, E.; Gangadbaran, U.; Hobbs, C.; Di Marzo, V.; Doherty, P. Cloning of the first sn1-DAG lipases points to the spatial and temporal regulation of endocannabinoid signaling in the brain (2003), J. Cell Biol., 163, 463-468 .
Organisms: Homo sapiens
Protein: DAGLB (Q8NCG7), DAGLA (Q9Y4D2)
Natural substrates and products: 1,2-di-(9Z-octadecenoyl)-sn-glycerol + H2O -> (9Z)-octadecenoate + 2-(9Z-octadecenoyl)-glycerol (the reaction proceeds in the forward direction); 1-(9Z-octadecenoyl)-2-(5Z,8Z,11Z,14Z-eicosatetraenoyl)-sn-glycerol + H2O -> (9Z)-octadecenoate + 2-(5Z,8Z,11Z,14Z-eicosatetraenoyl)-glycerol (the reaction proceeds in the forward direction); 1-(9Z-octadecenoyl)-2-(9Z,12Z-octadecadienoyl)-sn-glycerol + H2O -> (9Z)-octadecenoate + 2-(9Z,12Z-octadecadienoyl)-glycerol (the reaction proceeds in the forward direction); 1-(9Z-octadecenoyl)-2-O-(5Z,8Z,11Z,14Z-eicosatetraenoyl)-sn-glycerol + H2O -> (9Z)-octadecenoate + 2-O-(5Z,8Z,11Z,14Z)-eicosatetraenoylglycerol (the reaction proceeds in the forward direction); 1-(9Z-octadecenoyl)-2-octadecanoyl-sn-glycerol + H2O -> (9Z)-octadecenoate + 2-octadecanoylglycerol (the reaction proceeds in the forward direction); 1-acyl-2-arachidonoyl-sn-glycerol + H2O -> 2-arachidonoylglycerol + fatty acid; 1-octadecanoyl-2-(5Z,8Z,11Z,14Z-eicosatetraenoyl)-sn-glycerol + H2O -> 2-(5Z,8Z,11Z,14Z-eicosatetraenoyl)-glycerol + octadecanoate (the reaction proceeds in the forward direction); 1-octadecanoyl-2-(5Z,8Z,11Z,14Z-eicosatetraenoyl)-sn-glycerol + H2O -> 2-(5Z,8Z,11Z,14Z-eicosatetraenoyl)-glycerol + octadecanoate (the reaction proceeds in the forward reaction); sn-1-stearoyl-2-arachidonoyl-glycerol + H2O -> 2-arachidonoylglycerol + stearate
Metals and ions: Ca2+ (required for activity)
Activators (+): glutathione
Inhibitors (-): HgCl2; no inhibition by PMSF; no inhibition by PMSF; p-hydroxy-mercuri-benzoate; RHC80267 (blocks 2-AG formation from intact cells; blocks 2-AG formation from intact cells); tetrahydrolipstatin (THL, THL inhibits the neurite outgrowth response stimulated by FGF2, at 100 nM it inhibits 66.7%, 93.5% and 99.2% of AG-2 release in N18-TG2, C6, and RBL-2H3 cells, respectively. IC50 of 0.002 mM for the inhibition by THL of FGF2 response; THL, THL inhibits the neurite outgrowth response stimulated by FGF2, at 100 nM it inhibits 66.7%, 93.5% and 99.2% of AG-2 release in N18-TG2, C6, and RBL-2H3 cells, respectively. IC50 of 0.002 mM for the inhibition by THL of FGF2 response)
KM: 0.1588 mM for sn-1-stearoyl-2-arachidonoyl-glycerol (pH 7.0, 37°C)
Function: physiological function (enzyme sn1-DAG lipase is involved in the spatial and temporal regulation of endocannabinoid signaling in the brain. The diacylglycerol (DAG) lipase activity is required for axonal growth during development and for retrograde synaptic signaling at mature synapses. This enzyme synthesizes the endocannabinoid 2-arachidonoyl-glycerol (2-AG), and the CB1 cannabinoid receptor is also required for the above responses)
Localisation: membrane
Source tissue: brain (two closely related genes are identified and their expression in cells correlates with 2-arachidonoylglycerol (2-AG) biosynthesis and release. The expression of both enzymes changes from axonal tracts in the embryo to dendritic fields in the adult, and this correlates with the developmental change in requirement for 2-AG synthesis from the pre- to the postsynaptic compartment. This switch provides a possible explanation for a fundamental change in endocannabinoid function during brain development); C6 glioma cell; Caco-2 cell; embryo; HEK-293 cell; real-time RT-PCR analysis of DAGLalpha expression in various tissues; N18TG2 cell (neuroblastoma cells); neuron; RBL-2H3 cell (basophilic leukemia cells)
pH optimum: 7
Temperature optimum: 37 °C (assay at)
Cloning: gene DAGLA, DNA and amino acid sequence determination and analysis, sequence comparisons of the two isozymes, real-time RT-PCR analysis of DAGLalpha expression, recombinant expression of V5- and His-tagged isozyme DAGLalpha in COS-7 cells; gene DAGLB, DNA and amino acid sequence determination and analysis, sequence comparisons of the two isozymes, recombinant expression of FLAG-tagged isozyme DAGLbeta in COS-7 cells
Names used: DAGLA; DAGLalpha; DAGLB; DAGLbeta; neural stem cell-derived dendrite regulator (UniProt); sn1-DAG lipase

Walker, D.; Suetterlin, P.; Reisenberg, M.; Williams, G.; Doherty, P. Down-regulation of diacylglycerol lipase-alpha during neural stem cell differentiation identification of elements that regulate transcription (2010), J. Neurosci. Res., 88, 735-745 .
Organisms: Homo sapiens
Protein: DAGLA (Q9Y4D2)
Natural substrates and products: 1-acyl-2-arachidonoyl-sn-glycerol + H2O -> 2-arachidonoylglycerol + fatty acid
Function: malfunction (DAGLalpha expression is dramatically downregulated when neural stem (NS) cells are differentiated toward a gamma-aminobutyric acidergic neuronal phenotype. Specific mutation within the GCbox that inhibits Sp1 binding reduced DAGLalpha promoter activity in NS cells. A dominant negative Sp1 is shown to bind to the GC-box and to suppress DAGLalpha promoter activity specifically in NS cells. Like DAGLalpha, Sp1 is downregulated during neuronal differentiation); physiological function (the diacylglycerol lipases (DAGLalpha and DAGLbeta) synthesize 2-arachidonoylglycerol (2-AG), a full agonist at cannabinoid receptors. Dynamic regulation of DAGL expression underpins its role in axonal growth and guidance during development, retrograde synaptic signalling at mature synapses, and maintenance of adult neurogenesis. DAGLalpha is expressed in a number of NS cell lines, where it drives cell proliferation via activation of both CB1 and CB2 receptors)
Expression: down-regulated (DAGLalpha expression is dramatically downregulated when neural stem (NS) cells are differentiated toward a gamma-aminobutyric acidergic neuronal phenotype. Like DAGLalpha, Sp1 is downregulated during neuronal differentiation. The dnSp1 significantly decreases the luciferase activity of P6 relative to GC-box-deleted P6. DAGLalpha expression is dynamically regulated in Cor-1 cells, being dramatically downregulated when the cells are differentiated toward a GABAergic neuronal phenotype. DAGLalpha protein is downregulated in Cor-1 cells during neuronal differentiation); the core DAGLa promoter is under a different regulatory control in the different cell types and identify two independent elements that can specifically regulate expression in Cor-1 cells. The GC-box is required for DAGLa core promoter activity in Cor-1 cells but not in 3T3 cells
Localisation: membrane
Source tissue: brain; CGR-8 cell; Cor-1 cell; embryonic stem cell; DAGLalpha protein is downregulated in Cor-1 cells during neuronal differentiation; neural stem cell; NS-5 cell
Variants: a dominant negative Sp1 is shown to bind to the GC-box and to suppress DAGLalpha promoter activity specifically in NS cells
Cloning: gene DAGLalpha, identification of the core promoter region and regulatory elements of DAGLalpha, specificity protein 1 (Sp1), is the only factor that can bind to the GC-box, the core promoter contains both an enhancer and a suppressor region. The GC-box specifically promotes expression in NS cells. Functional transient recombinant expression of pGL3-DAGLalpha promoter constructs plus pRLTK Renilla plasmid in NS cells. Promoter activity study of promoters P1-P11, overview. The full-length DAGLa promoter (P1) is active in Cor-1, CGR8, and NS-5 NS cell lines. A comparative analysis of the eight most relevant promoter constructs in the Cor-1 cells shows that P6 is the smallest and most active promoter. Again, the activity of P6 is suppressed by the 3' region, as revealed with P8, P10, and in this case also P11. The loss of DAGLa promoter luciferase activity in Cor-1 cells is due to a loss of function specific to the GC-box. The core DAGLa promoter is under a different regulatory control in the different cell types and identify two independent elements that can specifically regulate expression in Cor-1 cells. The GC-box is required for DAGLa core promoter activity in Cor-1 cells but not in 3T3 cells
Names used: DAGLalpha; diacylglycerol lipase

Deng, H.; Van Der Wel, T.; Van Den Berg, R.; Van Den Nieuwendijk, A.; Janssen, F.; Baggelaar, M.; Overkleeft, H.; Van Der Stelt, M. Chiral disubstituted piperidinyl ureas a class of dual diacylglycerol lipase-alpha and ABHD6 inhibitors (2017), MedChemComm, 8, 982-988 .
Organisms: Mus musculus
Protein: Dagla (Q6WQJ1)
Natural substrates and products: 1-acyl-2-arachidonoyl-sn-glycerol + H2O -> 2-arachidonoylglycerol + fatty acid
Inhibitors (-): ((2R,5R)-2-benzyl-5-[(prop-2-yn-1-yl)oxy]piperidin-1-yl)(4-[bis(4-fluorophenyl)(hydroxy)methyl]-2H-1,2,3-triazol-2-yl)methanone (i.e. DH376, a covalent irreversible inhibitor that features a 2-benzylpiperidine moiety which confers selectivity and activity towards DAGLs and ABHD6); (4-([1,1'-biphenyl]-4-yl)-1H-1,2,3-triazol-1-yl)((2R,3R)-2-((benzyloxy)methyl)-3-hydroxy-3,6-dihydropyridin-1(2H)-yl)methanone; (4-([1,1'-biphenyl]-4-yl)-1H-1,2,3-triazol-1-yl)((2S,3R)-2-((benzyloxy)methyl)-3-hydroxy-3,6-dihydropyridin-1(2H)-yl)methanone; (4-([1,1'-biphenyl]-4-yl)-1H-1,2,3-triazol-1-yl)((3R,6R)-6-((benzyloxy)methyl)-3-hydroxy-3,6-dihydropyridin-1(2H)-yl)methanone; (4-([1,1'-biphenyl]-4-yl)-1H-1,2,3-triazol-1-yl)((3R,6S)-6-((benzyloxy)methyl)-3-hydroxy-3,6-dihydropyridin-1(2H)-yl)methanone; (4-([1,1'-biphenyl]-4-yl)-1H-1,2,3-triazol-1-yl)((3R,6S)-6-benzyl-3-hydroxy-3,6-dihydropyridin-1(2H)-yl)methanone; (4-([1,1'-biphenyl]-4-yl)-1H-1,2,3-triazol-1-yl)((3S,6R)-6-((benzyloxy)methyl)-3-hydroxy-3,6-dihydropyridin-1(2H)-yl)methanone; (R)-(3-([1,1'-biphenyl]-4-yl)-1H-1,2,4-triazol-1-yl)(6-((benzyloxy)methyl)-3,6-dihydropyridin-1(2H)-yl)methanone; (R)-(3-([1,1'-biphenyl]-4-yl)-1H-pyrazol-1-yl)(6-((benzyloxy)methyl)-3,6-dihydropyridin-1(2H)-yl)methanone; (R)-(4-([1,1'-biphenyl]-4-yl)-1H-1,2,3-triazol-1-yl)(2-((benzyloxy)methyl)piperidin-1-yl)methanone; (R)-(4-([1,1'-biphenyl]-4-yl)-1H-1,2,3-triazol-1-yl)(6-((benzyloxy)methyl)-3,6-dihydropyridin-1(2H)-yl)methanone; (R)-(4-([1,1'-biphenyl]-4-yl)-1H-1,2,3-triazol-1-yl)(6-benzyl-3,6-dihydropyridin51(2H)-yl)methanone; (R)-(6-((benzyloxy)methyl)-3,6-dihydropyridin-1(2H)-yl)(3-(4-bromophenyl)-1H-pyrazol-1-yl)methanone; (R)-(6-((benzyloxy)methyl)-3,6-dihydropyridin-1(2H)-yl)(4-(4-bromophenyl)-1H-1,2,3-triazol-1-yl)methanone; (R)-(6-((benzyloxy)methyl)-3,6-dihydropyridin-1(2H)-yl)(4-(4-bromophenyl)-1H-imidazol-1-yl)methanone; (R)-(6-((benzyloxy)methyl)-3,6-dihydropyridin-1(2H)-yl)(4-(4-nitrophenyl)-1H-1,2,3-triazol-1-yl)methanone; (R)-(6-((benzyloxy)methyl)-3,6-dihydropyridin-1(2H)-yl)(4-(4-phenoxyphenyl)-1H-1,2,3-triazol-1-yl)methanone; (R)-(6-((benzyloxy)methyl)-3,6-dihydropyridin-1(2H)-yl)(4-phenyl-1H-1,2,3-triazol-1-yl)methanone; (S)-(4-([1,1'-biphenyl]-4-yl)-1H-1,2,3-triazol-1-yl)(6-((benzyloxy)methyl)-3,6-dihydropyridin-1(2H)-yl)methanone; 4-nitrophenyl (R)-6-((benzyloxy)methyl)-3,6-dihydropyridine-1(2H)-carboxylate; most DAGL inhibitors cross-react with alpha,beta-hydrolase domain containing protein 6 (ABHD6), which has a minor role in the hydrolysis of 2-AG, degrades bis-(monoacylglycero)-phosphate, and acts as a lysophosphatidyl hydrolase. Enantioselective synthesis and structure activity relationships of triazole ureas featuring chiral, hydroxylated 2-benzylpiperidines as dual inhibitors of DAGLalpha and ABHD6. The chirality of the carbon bearing the C2 substituent, as well as the position of the hydroxyl (tolerated at C5, but not at C3) has profound influence on the inhibitory activity of both DAGLalpha and ABHD6, as established using biochemical assays and competitive activity-based protein profiling on mouse brain extracts. pIC50 values. Structure-activity relationship of the covalent irreversible inhibitors, overview; tert-butyl 3-benzyl-4-[4-[4-(trifluoromethoxy)phenyl]-1H-1,2,3-triazole-1-carbonyl]piperazine-1-carboxylate; tert-butyl 3-benzyl-4-{4-[4-(trifluoromethoxy)phenyl]-1H-1,2,3-triazole-1-carbonyl}piperazine-1-carboxylate (i.e. DO34, a covalent irreversible inhibitor that features a 2-benzylpiperidine moiety which confers selectivity and activity towards DAGLs and ABHD6); [(2R)-2-benzylpiperidin-1-yl][4-([1,1'-biphenyl]-4-yl)-1H-1,2,3-triazol-1-yl]methanone; [(2S)-2-benzylpiperidin-1-yl][4-([1,1'-biphenyl]-4-yl)-1H-1,2,3-triazol-1-yl]methanone; [(6S)-6-benzyl-3,6-dihydropyridin-1(2H)-yl][4-([1,1'-biphenyl]-4-yl)-1H-1,2,3-triazol-1-yl]methanone; [[(3R,6R)-6-benzyl-1-[4-[bis(4-fluorophenyl)(hydroxy)methyl]-2H-1,2,3-triazole-2-carbonyl]piperidin-3-yl]oxy]acetonitrile
IC50: pIC50 values, overview
Localisation: membrane
Source tissue: brain
Cloning: recombinant expression of DAGLalpha in HEK-293T cells
Application: drug development (inhibitors of diacylglycerol lipases and alpha,beta-hydrolase domain containing protein 6 (ABHD6) are potential leads for the development of therapeutic agents for metabolic and neurodegenerative disorders)
Names used: DAGLalpha; diacylglycerol lipase-alpha

Hsu, K.L.; Tsuboi, K.; Adibekian, A.; Pugh, H.; Masuda, K.; Cravatt, B.F. DAGLbeta inhibition perturbs a lipid network involved in macrophage inflammatory responses (2012), Nat. Chem. Biol., 8, 999-1007 .
Organisms: Mus musculus
Protein: Daglb (Q91WC9)
Natural substrates and products: 1-acyl-2-arachidonoyl-sn-glycerol + H2O <=> 2-arachidonoylglycerol + fatty acid
Substrates and products: establishment of a DAGL activity assay based on competitive ABPP methods using a fluorophosphonate-rhodamine (FP-Rh) probe, labeling is blocked by the non-specific lipase inhibitor tetrahydrolipstatin in a dose-dependent manner. Opening the piperidyl ring of DAGLbeta inhibitors facilitates attachment of a BODIPY fluorophore to yield probe HT-01, which labels both DAGLbeta and DAGLalpha. HT-01 is about 5fold more active against DAGLbeta than FP-Rh
Inhibitors (-): (2-benzylpiperidin-1-yl)[4-(2'-methoxy[1,1'-biphenyl]-4-yl)-1H-1,2,3-triazol-1-yl]methanone; (2-benzylpiperidin-1-yl)[4-([1,1'-biphenyl]-4-yl)-1H-1,2,3-triazol-1-yl]methanone; (4,4-difluoro-5,7-dimethyl-4-bora-3a,4a-diaza-s-indacine-3-yl)-N-(2-phenylethyl)-N-(5-propanamidopentyl)-4-[4-(trifluoromethoxy)phenyl]-1H-1,2,3-triazole-1-carboxamide (probe HT-01 labels both DAGLbeta and DAGLalpha. HT-01 is about 5fold more active against DAGLbeta than FP-Rh); fluorophosphonate-rhodamine (FP-Rh, in this probe the fluorophosphonate is the reactive group (RG) as it binds irreversibly to the active-site serine nucleophile of serine hydrolases and the tag is rhodamine, a fluorophore for in-gel visualization); a series of in vivo-active 1,2,3-triazole urea inhibitors, along with paired negative-control and activity-based probes, are used for the functional analysis of DAGLbeta in living systems. Optimized inhibitors show excellent selectivity for DAGLbeta over other serine hydrolases, including DAGLalpha (about 60fold selectivity), and the limited off-targets, such as ABHD6, are also inhibited by the negative-control probe. Establishment of a DAGL activity assay based on competitive ABPP methods using a fluorophosphonate-rhodamine (FP-Rh) probe, labeling is blocked by the non-specific lipase inhibitor tetrahydrolipstatin in a dose-dependent manner. Opening the piperidyl ring of DAGLbeta inhibitors facilitates attachment of a BODIPY fluorophore to yield probe HT-01, which labels both DAGLbeta and DAGLalpha. HT-01 is about 5fold more active against DAGLbeta than FP-Rh. In situ treatment of Neuro2A cells and peritoneal macrophages with inhibitors, overview; RHC80267 (a non-selective serine hydrolase inhibitor); tetrahydrolipstatin (a non-selective serine hydrolase inhibitor, non-specific lipase inhibitor); [4-(4'-methoxy[1,1'-biphenyl]-4-yl)-1H-1,2,3-triazol-1-yl](2-phenylpiperidin-1-yl)methanone
IC50: 0.000071 mM for (2-benzylpiperidin-1-yl)[4-(2'-methoxy[1,1'-biphenyl]-4-yl)-1H-1,2,3-triazol-1-yl]methanone (pH 7.2, 37°C); 0.000082 mM for (2-benzylpiperidin-1-yl)[4-([1,1'-biphenyl]-4-yl)-1H-1,2,3-triazol-1-yl]methanone (pH 7.2, 37°C); 0.01 mM for [4-(4'-methoxy[1,1'-biphenyl]-4-yl)-1H-1,2,3-triazol-1-yl](2-phenylpiperidin-1-yl)methanone (above, pH 7.2, 37°C)
Function: malfunction (DAGLbeta inhibition perturbs a lipid network involved in macrophage inflammatory responses. DAGLbeta inactivation lowers 2-arachidonoylglycerol (2-AG) content, as well as arachidonic acid and eicosanoids contents, in mouse peritoneal macrophages in a manner that is distinct and complementary to disruption of cytosolic phospholipase-A2 (PLA2G4A). A corresponding reduction in lipopolysaccharide-induced tumor necrosis factor-alpha release is observed); physiological function (the endocannabinoid 2-arachidonoylglycerol (2-AG) is biosynthesized by diacylglycerol lipases DAGLalpha and DAGLbeta. DAGLbeta is a key metabolic hub within a lipid network that regulates proinflammatory responses in macrophages. Using a combination of inhibitors and knockout mice, strong evidence is generated that both DAGLbeta and PLA2G4A contribute to prostaglandin production in lipopolysaccharide-stimulated macrophages)
Localisation: membrane
Source tissue: macrophage (peritoneal macrophages); Neuro-2a cell; neuroblastoma cell
Variants: generation of mutant Daglbeta-/- mice, analysis of the membrane proteome of transiently transfected HEK-293T cells overexpressing mouse DAGLbeta. Using a combination of inhibitors and knockout mice, strong evidence is generated that both DAGLbeta and PLA2G4A contribute to prostaglandin production in lipopolysaccharide-stimulated macrophages
pH optimum: 7.2 (assay at)
Temperature optimum: 37 °C (assay at)
Names used: DAGLbeta

Keimpema, E.; Alpar, A.; Howell, F.; Malenczyk, K.; Hobbs, C.; Hurd, Y.; Watanabe, M.; Sakimura, K.; Kano, M.; Doherty, P.; Harkany, T. Diacylglycerol lipase alpha manipulation reveals developmental roles for intercellular endocannabinoid signaling (2013), Sci. Rep., 3, 2093 .
Organisms: Mus musculus
Protein: Dagla (Q6WQJ1)
Natural substrates and products: 1-acyl-2-arachidonoyl-sn-glycerol + H2O -> 2-arachidonoylglycerol + fatty acid
Function: malfunction (cholinergic innervation of CA1 pyramidal cells of the hippocampus is sensitive to the genetic disruption of 2-arachidonoylglycerol (2-AG) signaling in DAGLalpha null mice. Heterologous DAGLalpha overexpression spherically excludes cholinergic growth cones from 2-AG-rich extracellular environments, and minimizes cell-cell contact in vitro. Extracellular 2-AG concentrations can be sufficient to activate CB1Rs along discrete spherical boundaries to modulate neuronal responsiveness. The cholinergic phenotype brought about by DAGLalpha deletion exceeds that in DAGLbeta-/- mice, in which alterations to cholinergic synapse distribution are milder and more stochastic, precluding statistical significance. The overall density and average size of ChAT1 boutons remains unchanged); physiological function (endocannabinoids are small signaling lipids, with 2-arachidonoylglycerol (2-AG) implicated in modulating axonal growth and synaptic plasticity, concept of short-range extracellular signaling by endocannabinoids. Endocannabinoids, particularly 2-arachidonoylglycerol (2-AG) and anandamide (AEA), modulate synaptic neurotransmission by acting on molecularly diverse cannabinoid receptors in the brain. 2-AG is chiefly recognized as the retrograde messenger engaging presynaptic CB1 cannabinoid receptors (CB1Rs) to scale neurotransmitter release. Focusing on 2-AG signaling, the molecular architecture of endocannabinoid signaling during neurodevelopment is profoundly different from that in adult brain. Primary reliance of nervous system organization and function on DAGLalpha, 2-AG signaling is required for the spatial organization, rather than synaptogenesis per se, of cholinergic hippocampal projections. CB1Rs modulate GC motility and directional growth around DAGLalpha hot spots in vitro)
Localisation: plasma membrane (isozyme DAGLalpha is a protein with four trans-membrane domains); synapse
Source tissue: brain (fetal cholinergic basal forebrain); forebrain; hippocampus (fetal, neonatal, and adult); 2-arachidonoylglycerol (2-AG) signaling during fetal development and in adulthood, overview; neuron; pyramidal neuron
Variants: construction of DAGLalpha knockout mice. Cholinergic innervation of CA1 pyramidal cells of the hippocampus is sensitive to the genetic disruption of 2-arachidonoylglycerol (2-AG) signaling in DAGLalpha null mice. A hybrid COS-7-cholinergic neuron co-culture system demonstrates that heterologous DAGLalpha overexpression spherically excludes cholinergic growth cones from 2-AG-rich extracellular environments, and minimizes cell-cell contact in vitro. CB1R-mediated exclusion responses lasts 3 days, indicating sustained spherical 2-AG availability. Extracellular 2-AG concentrations can be sufficient to activate CB1Rs along discrete spherical boundaries to modulate neuronal responsiveness. When co-culturing cholinergic neurons and COS-7-DAGLalpha cells for 1-3 days in vitro (DIV), parent COS-7 cells attract cholinergic neurites, which course on or along COS-7 plasmalemmas already by 1 DIV. Accordingly, the distance between cholinergic GCs and the opposing membrane of COS-7 cells gradually decreases as a factor of time. In contrast, 55.0% of cholinergic GCs are prevented from approaching the proximal COS-7 cell's plasmalemma upon DAGLalpha overexpression by 3 DIV. DAGLalpha overexpression spherically excludes cholinergic GCs, as reflected by their significantly increased distance to the surface of COS-7-DAGLalpha cells. DAGLalpha overexpression does not affect the angle at which GCs approach COS-7-DAGLalpha cells, the length of cholinergic neurites, the distance between cholinergic and COS-7 somata, and the survival of p75NTR1 neurons in vitro, excluding delayed morphogenesis or neuronal migration as confounding factors. Yet DAGLalpha overexpression no longer affects neurite growth, confining endocannabinoid action to affecting GC motility but no other forms of e.g. contact guidance. Focal and extracellular 2-AG can alter the positioning of cholinergic GCs. DAGLalpha overexpression in COS-7 cells is the only variable that contributes to the phenomena, supporting a role for intercellular 2-AG signaling
Cloning: gene Dagla, stable functional overexpression of V5-tagged DAGLalpha in COS-7 cell membranes, no DAGLalpha-induced change in COS-7 cell morphology or density is observed
Names used: DAGLalpha; diacylglycerol lipase alpha